# GCR1 regulon (part 5 of 5)

Organism: Saccharomyces cerevisiae S288c
Source: YEASTRACT+
Targets: 6260 genes: 225 with DNA binding evidence, 6236 with expression evidence, 201 with both
Sign: positive means that the factor raises the gene's expression

OSH6, ECM9, YKR005C, MRPL13, MEH1, RSC4, FOX2, TOF2, FPT1, YKR012C, PRY2, YPT52, YKR015C, MIC60, HEL1, YKR018C, IRS4, VPS51, ALY1, NTR2, RQT4, DBP7, RPC37, GCN3, BCH2,
SAP190, SET3, GMH1, SPO14, YKR032W, YKR033C, DAL80, DID2, CAF4, SPC34, KAE1, GAP1, YKR040C, YKR041W, UTH1, SHB17, UIP5, YKR045C, PLN1, YKR047W, NAP1, FMP46, TRK2, HFL1, MRS4,
YSR3, DYN1, RHO4, TRM2, RPS21A, GLG1, TIF1, UTP30, KTR2, TFA2, LAS1, OAF3, PAM17, GPT2, BET3, MET1, YKR070W, DRE2, SIS2, YKR073C, AIM29, YKR075C, ECM4, MSA2, VPS501,
TRZ1, MTD1, RPF2, NUP133, DAD2, HBS1, MRPL20, PRP16, OMA1, TVP38, TGL4, PXL1, SRL3, SRP40, PTR2, RPL40B, MLP1, ESL2, PCK1, UBP11, BAS1, FLO10, VBA5, GEX2, YLL067C,
YLL066C, YLL065W, PAU18, AYT1, MHT1, MMP1, GTT2, YLL059C, HSU1, JLP1, YLL056C, YCT1, YLL054C, YLL053C, AQY2, FRE6, COF1, LDB18, YBT1, RNP1, RPL8B, FPS1, ATG10, SDH2, VPS13,
UBI4, YLL037W, GRC3, RIX7, IRC19, YLL032C, GPI13, RRT7, FRA1, TPO1, ISA1, HSP104, PAU17, SSA2, POM33, HIF1, SPA2, YLL020C, KNS1, COX19, DPS1, BPT1, EMC6, PUF3, YEH1,
SOF1, PSR1, COX17, DRS1, LMO1, MMM1, SPO75, ORC3, SFI1, RTT109, DNM1, YLR001C, NOC3, CMS1, THI73, SSL1, SSK1, NSE1, PAM18, RLP24, TEN1, YLR012C, GAT3, PPR1, BRE2,
PML1, MEU1, POM34, PSR2, YEH2, IRC25, SDO1, IZH3, UBR2, SNF7, AAT2, ADE16, RPL15A, YLR030W, YLR031W, RAD5, RSC58, SMF3, MLH2, YLR036C, COX12, RIC1, AFB1, YLR041W, NFG1,
TRX1, PDC1, STU2, YLR046C, FRE8, RPS0B, MLO50, EMA19, FCF2, IES3, NRS1, OSW2, SPT8, ERG3, MNL2, SHM2, REX2, FRS1, RPL22A, BUD28, BMT6, PER33, SND2, SPC3, PET309,
FYV7, MEF1, XYL2, RGR1, LAM6, RFU1, BUD20, RPL10, YLR076C, FMP25, BOS1, SIC1, EMP46, EMP70, RAX2, ARP6, SMC4, CSF1, GAA1, ALT1, XDJ1, GEP5, SUL2, NYV1, GIS3,
IOC2, KIN2, HRT3, CHA4, ICT1, MIM2, ERG27, APC9, CDC45, LCL2, SEN2, REA1, REX3, YLR108C, AHP1, CCW12, YLR111W, YLR112W, HOG1, AVL9, CFT2, MSL5, CLF1, TML25, SRN2,
YPS1, YPS3, YLR122C, YLR123C, YLR124W, YLR125W, YLR126C, APC2, DCN1, DIP2, ZRT2, ACE2, USB1, CKI1, PDC5, SLX4, TIS11, NHA1, SLS1, YLR140W, RRN5, PUT1, DPH6, ACF2, RMP1,
SPE4, SMD3, PEP3, GID11, YLR149C-A, STM1, PCD1, YLR152C, ACS2, RNH203, ASP3-1, YLR156W, ASP3-2, ASP3-3, YLR159W, ASP3-4, YLR161W, YLR162W, MAS1, SHH4, PUS5, SEC10, RPS31, UPS2, YLR169W,
APS1, YLR171W, DPH5, TAG1, IDP2, CBF5, RFX1, YLR177W, TFS1, YLR179C, SAM1, VTA1, SWI6, TOS4, YLR184W, RPL37A, EMG1, SKG3, MDL1, ATG26, MMR1, PEX13, HCR1, UPS1, NCW2,
NMT1, PWP1, NOP56, YLR198C, PBA1, YKE2, YLR202C, MSS51, QRI5, HMX1, ENT2, HRD3, SEC13, PNP1, CLB4, ATG38, TUB4, CRR1, FRE1, CDC123, CPR6, YLR217W, COA4, MSC3, CCC1,
RSA3, UTP13, UCC1, YLR225C, BUR2, ADY4, ECM22, CDC42, YLR230W, BNA5, YLR232W, EST1, TOP3, YLR235C, YLR236C, THI7, FAR10, LIP2, VPS34, CSC1, ARV1, GPN3, MAP1, CDD1, ERF2,
IRC20, RCK2, YEF3, SSP120, SYM1, YLR252W, CQD2, NDL1, YLR255C, HAP1, YLR257W, GSY2, HSP60, LCB5, VPS63, YPT6, TMA7, RED1, RPS28B, NEJ1, PDR8, BOP2, SEC22, YLR269C, DCS1,
CMG1, YCS4, PIG1, MCM5, SMD2, DBP9, YSH1, YLR278C, YLR279W, YLR280C, RSO55, YLR282C, PUT7, ECI1, CTS1, YLR287C, RPS30A, MEC3, GUF1, COQ11, GCD7, SEC72, GSP1, YLR294C, ATP14,
YLR296W, YLR297W, YHC1, ECM38, EXG1, HRI1, YLR302C, MET17, ACO1, STT4, CDA1, CDA2, IMH1, CDC25, YLR311C, ATG39, MRPL15, SPH1, CDC3, NKP2, TAD3, YLR317W, EST2, BUD6, MMS22,
SFH1, VPS65, CWC24, PEX30, RPL38, YLR326W, TMA10, NMA1, REC102, CHS5, JIP3, MID2, RPS25B, YLR334C, NUP2, SGD1, VRP1, YLR338W, YLR339C, RPP0, SPO77, FKS1, GAS2, RPL26A, YLR345W,
CIS1, KAP95, DIC1, YLR349W, ORM2, NIT3, LUG1, BUD8, TAL1, ILV5, ATG33, RSC2, ADE13, VPS38, DCR2, STE11, NMD4, YLR363W-A, GRX8, YLR365W, YLR366W, RPS22B, MDM30, SSQ1, ARC18,
ROM2, ELO3, VID22, YLR374C, STP3, PSY3, FBP1, SEC61, YLR379W, CSR1, CTF3, NAM2, SMC6, VAC14, REH1, RPS29A, STE23, CCW14, ART10, ATP10, CST9, COX8, VPS33, AFG2, SKI2,
BDF1, YLR400W, DUS3, YLR402W, SFP1, SEI1, RPL31B, GAG1, BLS1, UTP21, VIP1, CTR3, BER1, INA1, PUN1, YLR415C, YLR416C, CDC73, YLR419W, URA4, RPN13, DCK1, ATG17, SPP382, TUS1,
TDA5, MAG2, YLR428C, CRN1, SEN1, ATG23, IMD3, CNA1, TSR2, ECM30, DIF1, CAR2, LSM3, MRPL4, SEC39, RPS1A, SIR3, ECM7, YLR444C, GMC2, NGK1, VMA6, LEU3, SST2, PDP3,
YLR456W, NBP1, YLR458W, GAB1, YLR460C, PAU4, YLR462W, YLR463C, YLR464W, YLR465C, YRF1-4, YML131W, ERO1, MSC1, RSC9, ERG13, PGA3, TUB3, PHO84, YML122C, GTR1, NDI1, YML119W, NGL3, NAB6,
YML116W-A, ATR1, VAN1, TAF8, BUL2, COQ5, ZDS2, YML108W, PML39, URA5, SEC65, MDM1, NUP188, CAC2, YML101C-A, CUE4, TSL1, YML099W-A, ARG81, TAF13, VPS9, YML096W, RAD10, YML094C-A, GIM5,
UTP14, PRE8, RPM2, YML090W, YML089C, UFO1, AIM33, ALO1, TUB1, YML084W, YML083C, YML082W, ATP18, TDA9, DUS1, CFF1, CPR3, BET5, WAR1, HMG1, FPR3, RPL6A, TCB3, COG8, DAK1,
POB3, ITT1, ERV41, SMA2, ORC1, TEM1, RPS1B, MFT1, PIF1, OGG1, NTE1, HUG1, SML1, YML057C-A, CMP2, IMD4, SPC2, CYB2, YML053C, SUR7, GAL80, AIM32, RSE1, GSF2, YML047W-A,
PRM6, PRP39, RRN11, CAT2, VPS71, YMD8, LFT1, CGI121, AMD1, SRC1, RAD52, NDC1, RCF1, USA1, TSA1, YOX1, RPS18B, YML6, RPS17A, NSE5, APT1, UNG1, CVM2, OST6, YML018C,
PSP2, PPZ1, TAF11, TRM9, UBX2, YML012C-A, ERV25, RAD33, SPT5, YML009W-B, YML009C-A, MRPL39, ERG6, MIN4, YAP1, GIS4, TRM12, GLO1, YML003W, VRL1, YPT7, CDC5, MIX17, AIM34, MVP1,
TAF4, PLB2, YMR007W, PLB1, ADI1, ANY1, HXT2, CLU1, SEC59, YMR013W-A, BUD22, ERG5, SOK2, SPO20, PEX9, STB4, FMS1, MAC1, UBC7, MSS1, MRPL3, CSI1, PEX12, YMR027W, TAP42,
FAR8, RSF1, EIS1, YMR031W-A, HOF1, ARP9, RCH1, IMP2, MIH1, MSN2, CCS1, SUB1, YET2, ARA2, ARG80, MCM1, IOC4, YMR046W-A, NUP116, CSM3, ERB1, FAR3, YMR052C-A, STB2, STV1,
BUB2, AAC1, FET3, SEN15, SAM37, RNA14, ARG7, RIM9, AEP1, KAR5, SOV1, UBX4, AVO2, NAT4, MOT3, TVP18, ABF2, IRC21, SDD2, RCO1, YMR075C-A, PDS5, VPS20, CTF18, NAM7,
ISF1, YMR082C, ADH3, YMR084W, YMR085W, SEG1, YMR086C-A, PDL32, VBA1, YTA12, YMR090W, NPL6, AIP1, UTP15, CTF13, SNO1, SNZ1, MTG1, ATP25, YMR099C, MUB1, SRT1, LAF1, YMR103C, YPK2,
PGM2, YKU80, SPG4, ILV2, MYO5, HFD1, EUC1, MED11, FOL3, YMR114C, MGR3, ASC1, SPC24, SHH3, ASI1, YMR119W-A, RPL15B, PKR1, EPO1, STO1, DLT1, SAS2, ECM16, POM152, DPI35,
RRB1, JLP2, REC114, ERG29, GID8, YMR135W-A, GAT2, PSO2, CIN4, RIM11, SIP5, YMR141C, RPL13B, RPS16A, FDO1, NDE1, TIF34, LDO45, LDO16, SWP1, YIM2, YIM1, NUP53, YMR153C-A, RIM13,
YMR155W, TPP1, AIM36, MRPS8, YMR158C-A, ATG16, CVM1, HLJ1, DNF3, INP2, MSS11, PAH1, MME1, MLH1, CEP3, ALD3, ALD2, EAR1, HOT1, DDR48, YMR173W-A, PAI3, ECM5, MMT1, FPY1,
SPT21, CTL1, YMR181C, RGM1, SSO2, ADD37, RTP1, HSC82, YMR187C, MRPS17, GCV2, SGS1, SPG5, GYL1, MRPL24, YMR193C-A, RPL36A, YMR194C-A, ICY1, YMR196W, VTI1, CIK1, CLN1, ROT1, RAD14,
ERG2, TOM40, INP1, YMR206W, HFA1, ERG12, YMR209C, MGL2, DML1, EFR3, CEF1, SCJ1, GAS3, SKY1, GUA1, TRS130, ESC1, ERG8, FSH2, MRE11, MRPL44, ORA1, TAF7, MTF1, RRP5,
RPS10B, PEP5, FUS2, TRI1, RNH1, RNA1, TAF9, BCH1, DFG5, RNT1, CUS1, YHM2, RPL20A, ZRC1, ADG3, COA6, YMR245W, FAA4, RKR1, GAD1, GTO3, MLO1, YMR253C, YMR254C, GFD1,
COX7, PET111, ROY1, TRM732, TIF11, TPS3, YMR262W, SAP30, CUE1, YMR265C, RSN1, PPA2, PRP24, TMA23, RRN9, URA10, SCS7, ZDS1, RCE1, BUL1, DSK2, FCP1, PRM15, ATR2, CAT8,
GPI12, AEP2, RIT1, YKU70, NGL2, MRPL33, DSS1, HSH155, ABZ2, HAS1, YMR290W-A, TDA1, GOT1, HER2, JNM1, YMR294W-A, GSR1, LCB1, PRC1, LIP1, DYN3, ADE4, ATM1, YME2, ADH2,
UBP15, SCW10, FKS3, YMR306C-A, GAS1, PSE1, ELP6, TGL3, PRE5, YMR315W, DIA1, YMR316C-A, YMR316C-B, YMR317W, ADH6, FET4, YMR320W, YMR321C, SNO4, ERR3, YMR324C, PAU19, YMR326C, YRF1-6, YNL337W,
COS1, DDI2, SNO2, SNZ2, THI12, AAD14, RPD3, PEX6, MDJ2, EGT2, PFA3, FIG4, YNL324W, LEM3, KRE1, VNX1, ABH1, YNL319W, HXT14, PFS2, PHA2, ATP11, DAL82, EMW1, RFA2,
SKP2, ZIM17, STB1, KRI1, MCK1, MRPS18, BXI1, YPT11, YNL303W, RPS19B, RPL18B, TOS6, TRF5, CLA4, MON2, YNL296W, MRX6, RIM21, MSB3, PUS4, MID1, RFC3, PCL1, CAF40, SEC21,
CUS2, YNL285W, MRPL10, WSC2, POP3, HCH1, ERG24, PRM1, CAF120, MET2, YNL276C, BOR1, GOR1, TOF1, SEC2, BNI1, ALP1, BSC4, LYP1, PIK1, YNL266W, IST1, PDR17, YIF1, POL2,
ORC5, LTO1, ATX1, DSL1, SIP3, FOL1, GIS2, RTC4, TEX1, MRPL17, NRD1, RAD50, MPA43, RPA49, CRS1, VPS75, CWC25, SUI1, SLA2, ATG2, ZWF1, NAR1, LAP3, KEX2, YTP1,
SIN4, YNL235C, YNL234W, BNI4, CSL4, PDR16, ELA1, URE2, YNL228W, JJJ1, YNL226W, CNM67, SQS1, ATG4, SSU72, POP1, ADE12, ALG9, MGS1, PPN2, RAP1, IES2, PEX17, RRG9, VID27,
MRX7, MER1, SSB2, YNL208W, RIO2, RTT106, YNL205C, SPS18, YNL203C, SPS19, PSY2, NNR1, GCR2, YNL198C, WHI3, SLZ1, YNL195C, YNL194C, YNL193W, CHS1, DUG3, YNL190W, SRP1, KAR1, SWT21,
UBP10, MRPL19, YNL184C, NPR1, IPI3, PBR1, RHO5, YNL179C, RPS3, NOP13, YNL174W, MDG1, APC1, YNL171C, YNL170W, PSD1, FMP41, SKO1, BNI5, YNL165W, IBD2, RIA1, YNL162W-A, RPL42A, CBK1,
YGP1, ASI2, PGA1, IGO1, NSG2, CUZ1, YCK2, GIM3, INN1, RPC31, YNL150W, PGA2, ALF1, LSM7, YNL146W, MFA2, MPF1, YNL143C, MEP2, AAH1, YNL140C, THO2, SRV2, NAM9, EAF7,
FPR1, YNL134C, FYV6, KRE33, TOM22, CPT1, NRK1, TEP1, SPC98, ESBP6, NAF1, NMA111, MRP35, TOM70, YNL120C, NCS2, DCP2, MLS1, YNL115C, YNL114C, RPC19, DBP2, CYB5, NOP15, YNL109W,
YNL108C, YAF9, INP52, YNL105W, LEU4, MET4, AVT4, MIC27, OCA1, RAS2, PHO23, RPS7B, YNL095C, APP1, YPT53, YNL092W, NST1, RHO2, YNL089C, TOP2, TCB2, SNN1, MKT1, END3, SAL1,
PMS1, SWS2, EOS1, TPM1, NIS1, APJ1, MKS1, IMP4, RNH201, LAT1, TOM7, RPL16B, FKH2, YNL067W-A, RPL9B, SUN4, AQR1, YDJ1, MTQ1, GCD10, NOP2, ARP5, YNL058C, YNL057W, OCA2,
POR1, VAC7, MSG5, COX5A, COG5, SNI445, SFB2, ALG11, SLM2, YNL046W, LAP2, YIP3, YNL043C, BOP3, COG6, YNL040W, BDP1, GPI15, IDH1, NCE103, BCL1, YNL034W, YNL033W, SIW14, HHT2,
HHF2, KTR5, YNL028W, CRZ1, SAM50, SSN8, EFM6, FAP1, RCM1, HDA1, ARK1, YNL019C, YNL018C, YNL017C, PUB1, PBI2, HEF3, YNL013C, SPO1, YNL011C, PYP1, IDP3, ASI3, SIS1, LST8,
MRP7, HRB1, PET8, RLP7, DOM34, CIT1, YNR001W-A, ATO2, RPC34, SWM2, YNR005C, VPS27, ATG3, LRO1, NRM1, CSE2, PRP2, URK1, PHO91, YNR014W, SMM1, TIM23, RCF2, ARE2, ATP23,
YNR021W, MRPL50, SNF12, MPP6, YNR025C, SEC12, BUD17, CPR8, ZNG1, ALG12, SSK2, PPG1, HUB1, ABZ1, SOL1, EGO4, ARC35, MRPS12, RSM19, DBP6, ZRG17, MRX15, COQ2, YNR042W, MVD1,
PET494, TRM112, FPK1, YNR048W, MSO1, BRE5, ESF2, HOL1, BIO5, BIO4, BIO3, MNT4, FRE4, YNR061C, PUL3, PUL4, YNR064C, YNR065C, YNR066C, DSE4, YNR068C, BSC5, PDR18, YNR071C, HXT17,
MAN2, AIF1, COS10, PAU6, YNR077C, YOL166C, AAD15, BDS1, YOL163W, YOL162W, PAU20, YOL160W, YOL159C-A, ENB1, IMA2, HXT11, HPF1, ZPS1, YOL153C, FRE7, GRE2, YOL150C, DCP1, SPT20, PEX11,
PSF3, CTR9, NOP8, RIB4, RRP40, PPM2, ARG8, CDC33, RTC1, BSC6, PFK27, MED7, YOL134C, HRT1, GAS4, YOL131W, ALR1, VPS68, YGK3, RPL25, MDH2, TRM13, TRM11, HRP1, SMF1,
RPS19A, RPL18A, MCH4, RRI2, MSN1, PAP2, PTH4, SKM1, MSB4, MDY2, SHR5, ZEO1, INO4, YOL107W, YOL106W, WSC3, NDJ1, ITR2, TPT1, IZH4, PKH2, YOL099C, SDD3, WRS1, COQ3,
HMI1, RFC4, TRM10, MSH2, HAL9, MPD2, DUF1, MHF1, PHM7, ATG34, ATG19, IRA2, REX4, YOL079W, AVO1, ATP19, BRX1, MDM20, YOL075C, DSC2, THP1, SDH5, NBA1, NUF2, HST1,
RTG1, RIB2, INP54, MET22, CRT10, APM4, PRS5, MAM3, GPD2, ARG1, YOL057W, GPM3, THI20, PSH1, AIM39, DDR2, SPE2, GAL11, YOL050C, GSH2, RRT8, LDS2, YOL046C, PSK2, PEX15,
NTG2, NGL1, NOP12, RPS15, RPP2A, PRE6, YOL037C, YOL036W, YOL035C, MSE1, OPI10, SIL1, GAS5, YOL029C, YAP7, MDM38, MIM1, LAG2, YOL024W, IFM1, TSR4, DIS3, TAT2, TOS7, TLG2,
ESC8, CMK2, IRC10, YOL014W, YOL013W-A, HRD1, HTZ1, PLB3, RCL1, MDM12, COQ10, CSI2, TOP1, RPB11, SIN3, PFA4, IZH2, PHO80, ALG6, YSP3, UTP23, DNL4, TSR3, SGT2, SLG1,
YOR008C-A, YOR008W-B, TIR4, TIR2, AUS1, YOR012W, YOR013W, RTS1, YOR015W, ERP4, ROD1, YOR019W, HSP10, SFM1, DDL1, AHC1, YOR024W, HST3, BUB3, STI1, CIN5, YOR029W, CRS5, HMS1, EXO1,
AKR2, SHE4, PEP12, CYC2, HIR2, CKB2, GLO4, YOR041C, CUE5, WHI2, IRC23, TOM6, DBP5, STD1, RAT1, YOR050C, ETT1, TMC1, YOR053W, VHS3, YOR055W, NOB1, SGT1, ASE1, LPL1,
SLD7, CKA2, YOR062C, RPL3, YNG1, CYT1, MSA1, ALG8, VPS5, VAM10, GYP1, NRT1, YOR072W, SGO1, CDC21, UFE1, SKI7, RTS2, BUD21, ATX2, DIA2, TGL5, YOR082C, WHI5, LPX1,
OST3, TCB1, YVC1, VPS21, PTC5, TMA46, ECM3, CMR2, ARF3, RKI1, RPS7A, YOR097C, NUP1, KTR1, CRC1, RAS1, YOR102W, OST2, PIN2, YOR105W, VAM3, RGS2, LEU9, INP53, TFC7,
YOR111W, CEX1, AZF1, CIM1, TRS33, RPO31, RPT5, RTC5, RIO1, GCY1, PFY1, LEO1, UBP2, CAT5, IAH1, RGA1, ADE2, AFI1, ORT1, YOR131C, VPS17, EFT1, BAG7, IRC14, IDH2,
SIA1, YOR139C, SFL1, ARP8, LSC1, THI80, ELG1, PNO1, YOR146W, MDM32, SPP2, SMP3, MRPL23, RPB2, PDR5, SLP1, ISN1, NFI1, PUP1, PET123, SME1, MTR10, PNS1, YRR1, DDP1,
GET4, SEY1, SWT1, RPS28A, GLN4, YOR169C, YOR170W, LCB4, YRM1, DCS2, MED4, ALE1, HEM15, MPC54, GAC1, SYC1, DCI1, LAS17, RPS30B, FYV12, SER1, GSP2, YOR186W, TUF1, MSB1,
IES4, SPR1, ULS1, THI72, PEX27, TOA1, SLK19, LIP5, MCA1, BFR1, YOR199W, YOR200W, MRM1, HIS3, YOR203W, DED1, GEP3, NOC2, RET1, NPT1, RPB10, MGM1, STE4, SAS5, SPR2,
RFC1, YOR218C, STE13, RCN2, MCT1, ODC2, RPB8, YOR225W, ISU2, HER1, MCP1, WTM2, WTM1, MKK1, MGE1, KIN4, RPL33B, IRC13, DFR1, HES1, YOR238W, ABP140, MET7, SSP2, PUS7,
DGA1, ENV9, SRL1, YOR248W, APC5, CLP1, TUM1, TMA16, NAT5, SEC63, OSW1, TRE2, CDC31, HNT3, RPT4, GCD1, RPN8, GPN2, YOR263C, DSE3, RBL2, PNT1, HRK1, YOR268C, PAC1,
VPH1, FSF1, YTM1, TPO4, MOD5, RIM20, CAF20, YOR277C, HEM4, RFM1, FSH3, PLP2, YOR282W, YOR283W, RDL2, RRP36, MPD1, YOR289W, SNF2, YPK9, YOR292C, RPS10A, RRS1, UAF30, YOR296W,
TIM18, MUM3, MBF1, BUD7, YOR300W, RAX1, YOR302W, CPA1, ISW2, BIL1, RRG7, MCH5, SLY41, SNU66, YOR309C, NOP58, DGK1, RPL20B, SPS4, YOR314W, YOR314W-A, SFG1, COT1, FAA1, YOR318C,
HSH49, GNT1, PMT3, PRO2, FRT1, YOR325W, MYO2, SNC2, PDR10, SCD5, VMA4, YOR333C, MRS2, ALA1, KRE5, TEA1, YOR338W, UBC11, RPA43, RPA190, YOR342C, YOR343C, TYE7, YOR345C, REV1,
PYK2, PUT4, CIN1, MNE1, MEK1, TFB6, SOG2, MSC6, GDS1, CIR2, SNX3, VTS1, PDE2, PRT1, PRE10, PIP2, YOR364W, YOR365C, YOR366W, SCP1, RAD17, RPS12, MRS6, GPB1, NDD1,
NUD1, ALD4, GDH1, YOR376W, ATF1, AMF1, YOR379C, RDR1, FRE3, FIT2, FIT3, FRE5, YOR385W, PHR1, YOR387C, FDH1, YOR389W, FEX1, HSP33, YOR392W, ERR1, PAU21, YRF1-7, PAU22, ERR2,
HSP32, FEX2, YPL278C, YPL277C, SAM3, SAM4, PBI1, MDL2, KAR9, PLC1, ACM1, DIM1, DIP5, YPL264C, KEL3, FUM1, YPL261C, CUB1, APM1, THI21, YPL257W, CLN2, BBP1, HFI1, VIK1,
YAH1, YPL251W, ATG41, RPL36B, GYP5, GAL4, YPL247C, RBD2, YPL245W, HUT1, SRP68, IQG1, CIN2, HSP82, YAR1, YPL238C, SUI3, ENV7, RVB2, VMA11, NSL1, SSO1, FAS2, USV1, YPL229W,
CET1, ALG5, NEW1, CHP1, MMT2, FMP40, FLC1, RPL1A, PCL8, SAR1, BMS1, YPL216W, CBP3, THI6, LEA1, PUS1, NIP7, SRP72, IPL1, RKM1, TYW1, PGC1, YPL205C, HRR25, TPK2,
YIG1, CSM4, ETL1, RPL7B, OXR1, APL5, DDC1, RSA1, PRM3, MIY2, NAB3, GUP2, POS5, MF(ALPHA)1, UIP4, YPL185W, MRN1, RTC6, RTT10, YPL182C, CTI6, TCO89, PPQ1, CBC2, CUP9,
TRE1, SPT14, NIP100, MRPL40, COX10, OYE3, DAP1, MEX67, MRX4, REV3, ATG29, SET6, MLH3, SVS1, YPL162C, BEM4, CDC60, PET20, AIM44, TGS1, PRM4, KIP2, PEP4, RAD53, RRD2,
PRP46, YPL150W, ATG5, PPT2, PXA1, NOP53, KES1, POC4, RPL33A, YPL142C, FRK1, MKK2, UME1, SPP1, GIP3, YPL136W, ISU1, ODC1, RDS2, COX11, RPL5, SPO19, TAF14, TBF1, HHO1,
NAN1, KAP120, SPC29, RNY1, TFB2, MEI5, VPS30, DBP1, MRP51, IDI1, HOS3, BEM3, YPL114W, YPL113C, PEX25, CAR1, GDE1, CQD1, YPL108W, DPC25, SSE1, SYH1, MSD1, FMP30, YPL102C,
ELP4, ATG21, INA17, MGR2, MSY1, PNG1, EEB1, SEC62, NOG1, GLR1, RPS6A, RLM1, YPL088W, YDC1, ELP3, SEC16, BRO1, SEN54, MOT1, RPS9A, YPL080C, RPL21B, ATP4, YPL077C, GPI2,
GCR1, YTA6, YPL073C, UBP16, YPL071C, MUK1, BTS1, YPL068C, HTC1, RGL1, VPS28, CWC27, TIM50, YPL062W, ALD6, MFM1, GRX5, PDR12, SUR1, LCL1, LGE1, LEE1, KTR6, OAZ1, ARL3,
MNN9, DIG1, CAM1, SGF11, ELC1, VPS16, YPL044C, NOP4, SSN3, MRX11, ISM1, YPL039W, MET31, EGD1, PMA2, YPL035C, YFS1, SRL4, SVL3, PHO85, TRM44, SUV3, ERG10, SMA1, SKS1,
YPL025C, RMI1, MET12, RAD1, ECM23, VTC3, CTF19, IRC15, SWI1, HST2, CIP1, MRPS16, RRP12, TAF3, RET3, RQC2, CHL1, TFC8, NCR1, AEP3, LSP1, ULA1, SNF8, HAT1, CIT3,
PDH1, YPR002C-A, YPR003C, AIM45, HAL1, ICL2, REC8, HAA1, SUT2, RPA135, MRX21, YPR012W, CMR3, YPR014C, YPR015C, TIF6, YPR016W-A, DSS4, MCM4, ATP20, AGC1, SDD4, EAF3, YME1, CCL1,
ATH1, YPR027C, YOP1, APL4, CSR2, NTO1, SRO7, HTS1, ARP7, GLN1, VMA13, ERV2, IRC16, YPR039W, TIP41, TIF5, PUF2, RPL43A, YPR044C, THP3, MCM16, MSF1, TAH18, ATG11, YPR050C,
MAK3, NHP6A, YPR053C, SMK1, SEC8, TFB4, BRR1, YMC1, YPR059C, ARO7, JID1, FCY1, YPR063C, YPR064W, ROX1, UBA3, ISA2, HOS1, SPE3, MED1, YPR071W, NOT5, LTP1, TKL1, YPR074W-A,
OPY2, YPR076W, YPR077C, YPR078C, MRL1, TEF1, GRS2, DIB1, MDM36, YPR084W, ASA1, SUA7, SRP54, YPR089W, YPR090W, NVJ2, YPR092W, ASR1, RDS3, SYT1, YPR096C, TMH18, YPR099C, MRPL51, SNT309,
RPL11A, PRE2, FHL1, COG4, ISR1, YTH1, RPN7, GLD1, DBF20, MRD1, PIS1, ALE2, RGC1, RRG8, HOB2, MRI1, CLB2, CLB5, THI22, AXL1, YPR123C, CTR1, YLH47, YPR126C, YPR127W,
ANT1, SCD6, YPR130C, NAT3, RPS23B, SPN1, TOM5, CTF4, YPR136C, RRP9, LOA1, TAZ1, KAR3, YPR142C, RRP15, YPR146C, YPR147C, YPR148C, NCE102, YPR150W, SUE1, URN1, MAY24, PIN3, NCA2,
TPO3, TDA6, CUR1, KRE6, GPH1, SGV1, ORC4, TIF3, MMS1, MRP2, MET16, NUT2, JIP5, YPR170C, BSP1, VPS4, CSA1, DPB2, BET2, YPR177C, PRP4, HDA3, AOS1, SEC23, SMX3,
DPM1, GDB1, ATG13, PZF1, RPO26, MLC2, SKI3, RPC82, QCR2, AQY1, HPA2, OPT2, YPR195C, YPR196W, YPR197C, SGE1, ARR1, ARR3, YPR202W, YPR203W, Q0010, Q0017, COX1, AI1, AI2,
AI3, AI4, AI5_BETA, ATP8, ATP6, COB, BI2, BI3, BI4, OLI1, VAR1, SCEI, Q0182, COX2, Q0255, COX3, Q0297, GDH3, BDH2, BDH1, ECM1, CNE1, YAL056C-A, GPB2, PEX22,
ACS1, FLC2, OAF1, AIM2, GEM1, SPC72, BOL3, YAL045C, BOL1, GCV3, PTA1, YAL042C-A, ERV46, CDC24, CLN3, CYC3, CDC19, YAL037W, RBG1, FUN12, YAL034C-B, MTW1, FUN19, POP5, PRP45,
GIP4, SNC1, MYO4, FRT2, SAW1, DRS2, MAK16, LTE1, PMT2, FUN26, CCR4, ATS1, FUN30, LDS1, PSK1, TPD3, NTG1, SYN8, DEP1, CYS3, SWC3, MDM10, SPO7, FUN14, ERP2,
SSA1, YAL004W, EFB1, VPS8, TFC3, NUP60, ERP1, SWD1, RFA1, SEN34, BUD14, ADE1, KIN3, CDC15, PAU7, KTD1, DFP2, YAR030C, PRM9, MST28, YAT1, SWH1, OSH1, YAR047C, FLO1,
YAR053W, YAR060C, YAR061W, YAR062W, YAR064W, YAR066W, YAR068W, YAR069C, YAR070C, PHO11, IMD1, YAR075W, YBL113C, YBL112C, YBL111C, YBL109W, PAU9, YBL108W, YBL107W-A, SRO77, PKC1, SEA4, RTG3, SFT2, ECM21,
YBL100C, ATP1, YBL096C, MRX3, YBL094C, ROX3, RPL32, SCS22, MAP2, MRP21, AVT5, TEL1, RPL23A, HOI1, BOI1, CDC27, YBL083C, ALG3, YBL081W, PET112, NUP170, ATG8, ILS1, SSA3, YBL073W,
RPS8A, KTI11, YBL071C, YBL070C, PRS4, UBP13, SEF1, YBL065W, PRX1, KIP1, YBL062W, SKT5, YEL1, CMC2, IAI11, SHP1, PTH2, PTC3, YBL055C, TOD6, YBL053W, SAS3, SEC17, MOH1, RRT1,
EDE1, PSY4, YBL044W, ECM13, FUI1, PRE7, MRPL16, APL3, YBL036C, POL12, STU1, RIB1, HEK2, SHE1, PET9, YBL029C-A, YBL029W, YBL028C, RPL19B, LSM2, RRN10, MCM2, PIM1, HAP3, RFT1,
APN2, POP8, PEP1, FUS3, ACH1, RRN6, FMT1, YBL012C, SCT1, LAA2, ALK2, HIR1, SLA1, LDB7, PDR3, UTP20, HTA2, HTB2, ECM15, NTH2, RER2, COQ1, GPI18, RCR1, UGA2,
DSF2, FLR1, HHT1, IPP1, YBR012C, YBR013C, GRX7, MNN2, CPP1, KAP104, GAL7, GAL10, GAL1, FUR4, POA1, CHS3, SCO2, OLA1, ETR1, YBR027C, YPK3, CDS1, RKM3, RPL4A, YBR032W,
EDS1, HMT1, PDX3, CSG2, SCO1, CHS2, ATP3, FIG1, FAT1, CST26, QDR3, TCM62, GIP1, ZTA1, FMP23, RPS11B, REB1, REG2, YBR051W, RFS1, YBR053C, YRO2, PRP6, MRX18, MUM2,
UBP14, TSC3, AKL1, ORC2, TRM7, YBR062C, CNM1, YBR064W, ECM2, NRG2, TIP1, BAP2, TAT1, ALG14, YBR071W, HSP26, RDH54, PFF1, YBR075W, ECM8, SLM4, ECM33, RPG1, SEC18, SPT7,
UBC4, TEC1, MIS1, RPL19A, AAC3, YBR085C-A, IST2, RFC5, POL30, KHA1, TOK1, SRS2, GWT1, DPB11, SIP4, ARG3, TRL1, YJL086C, EXO70, ALY2, TAX4, IML2, ARP4, SCP160, PRY1,
PRY3, ICS3, NET1, APQ13, SMC3, JEM1, PSF2, ARG2, YJL070C, UTP18, YJL068C, YJL067W, MPM1, DLS1, YJL064W, MRPL8, COA3, LAS21, NUP82, BNA3, YHC3, BIT61, IKS1, ZAP1, LOG1,
TIM54, PEP8, YJL052C-A, TDH1, IRC8, MTR4, CHM7, UBX6, RTT101, AIM22, SDH9, GYP6, YJL043W, MHP1, NSP1, NUP192, LOH1, IRC18, SNX4, TAD2, KAR2, HCA4, YJL032W, BET4, MAD2,
VPS53, ECM19, NFT1, YKR104W, YLL017W, SDC25, YPL276W, FDH2, YPR204W, YBR219C, CSH1, LYS20, YEL076C, IMP21, YEL076C-A, YER053C-A, YIL171W, YIL082W-A, LYS21, GIP2, HXT12, MIP6, YRF1-8, AAP1, YCL022C,
YIL082W, YKR035C, YLL047W, YLL044W, YLR434C

Microarray analysis - WT vs TF Deletion (indirect evidence; Reimand 2010, PMID 20385592). Strain BY4741; S288C; R1158. Condition: Standard YPD conditions Dataset ewxtracted from The Longhorn Array Database (LAD). Transcription factor gene deletion. Genes negatively regulated (486):
YAL064W-B, TDA8, RXT2, VID24, YBR116C, AGP2, BMT2, SSE2, COS111, NGR1, HPC2, SLX1, OM14, AAG1, THI2, SPO23, SLM6, MAL32, COS2, HMLALPHA2, KAR4, SPB1, SPS22, YCL042W, GLK1,
GID7, DCC1, YCR001W, CIT2, RBP95, SRD1, PHO87, MATALPHA2, YCR064C, HCM1, SRB8, KIN82, HMRA2, HMRA1, YDL242W, STF1, QRI7, COX9, IDP1, GPM2, ATP16, MAF1, YDR029W, MTC5, YDR131C,
SWI5, CDC37, NGG1, SND1, SLY1, HST4, RKM2, EBS1, GCD6, YDR222W, YDR274C, YDR290W, ATP5, BFR2, RAD34, TIM11, PEP7, YDR355C, CNL1, YDR360W, ESF1, ATP17, MUS81, URH1, DIT2,
YDR444W, TSA2, QCR7, YDR544C, YRF1-1, HPA3, YEF1, UBC8, GLC3, YAT2, PHM8, RGI1, YER079W, SER3, UBP9, SWI4, VFA1, SPI1, RAD24, YFL067W, YFL066C, YFL064C, DDI3, CAK1, GYP8,
HSP12, IES1, GSY1, IGD1, FAB1, CSS2, ROG3, PES4, ULI1, QCR6, IRC5, SAP155, CNN1, OST5, EDC1, IME4, COX13, STR3, YGL177W, RCK1, PCL10, GPG1, YGL118C, ARO5, MF(ALPHA)2,
MAD1, PYC1, RIM8, PNC1, AGA2, STF2, UGA1, MUP1, PRP31, TEL2, GTF1, DAM1, MEP1, YGR126W, SYF2, TPO2, YGR139W, CBF2, THI4, YGR151C, RTS3, PBP1, QCR9, FYV8, PMT6,
TDA10, LSC2, GND2, PXR1, BIO2, YHL050C, COS8, QCR10, INM1, COX6, VMA22, PCL5, YNG2, AHT1, YHR112C, SET1, MSH1, ANS1, IMP3, SPO16, DNA2, SMN1, YHR210C, FLO5, YHR213W,
IMD2, YHR217C, YHR218W, YHR219W, YIL177C, GUT2, SLN1, NDC80, OM45, POG1, YIL108W, PFK26, XBP1, CAB2, YRB2, YIL060W, MET30, IRR1, INP51, IST3, NRE1, YIR044C, YJL225C, ACO2, CDC6,
TPK1, JJJ2, RPB4, NCA3, ASF1, CAL4, BNA1, CYC1, PTK2, URA8, ABM1, ATP2, DAN1, DAN4, THI11, HXT16, PEX1, APE2, NNR2, MCR1, SDH1, APL2, APE1, MDH1, MUD2,
STB6, YKL070W, YNK1, MSN4, BLI1, OAR1, CSE4, PRI2, SKA1, HCS1, ATP7, NTR2, YKR033C, ECM4, ESL2, YLL066C, SDH2, RIX7, KNS1, SNF7, COX12, YLR041W, SUL2, GIS3, GID11,
YLR156W, YLR162W, CRR1, BOP2, CMG1, ATG39, TMA10, COX8, SKI2, IMD3, YLR462W, YLR463C, YLR465C, YRF1-4, YRF1-5, MSC1, NDI1, TAF8, PML39, YML090W, ATP18, WAR1, YML053C, TAF11, YAP1,
GIS4, BUD22, FMS1, ARG80, NUP116, AAC1, YMR085W, YMR090W, SNO1, SNZ1, PGM2, SPG4, ALD2, PAI3, YMR181C, RGM1, YMR194C-A, ICY1, CLN1, INP1, YMR206W, DML1, ORA1, COX7, NGL2,
TGL3, SNO4, YNL338W, SNO2, THI12, MET2, GOR1, PIK1, DSL1, LAP3, YNL228W, JJJ1, RHO5, YGP1, TEP1, MKS1, MSK1, RNH201, LAT1, FKH2, COX5A, SNI445, NCE103, YNL034W, SIW14,
YNL018C, CIT1, FPK1, NOG2, BIO5, YNR066C, BSC5, YNR071C, HXT17, HXT11, YOL153C, RTC1, MCH4, NDJ1, SDD3, ATP19, MDM20, THP1, THI20, DDR2, YOL046C, NTG2, NOP12, YOL037C, YOL036W,
YOL035C, RCL1, TSR3, HMS1, EXO1, NOB1, YNG1, CYT1, VAM10, BUD21, SPR1, ULS1, TOA1, AIM41, YOR289W, YOR302W, CPA1, FAA1, YOR338W, TYE7, ALD4, RDR1, FRE3, YPL278C, PBI1,
ATP15, PLC1, DIP5, GAL4, LEA1, IPL1, HRR25, NIP100, YPL136W, MSY1, ATP4, MFM1, LEE1, YPL044C, SSN3, ISM1, YPL035C, SRL4, SKS1, RMI1, TAF3, CIT3, PDH1, REC8, ATP20,
JID1, YPR071W, LTP1, MEP3, BDH1, GPB2, YAL037W, MAK16, SPO7, YAT1, SWH1, YAR047C, YAR053W, YAR062W, IMD1, YAR075W, YBL113C, YBL112C, YBL109W, YBL100C, ATP1, HOI1, PRX1, RRT1, RIB1,
RER2, UGA2, YBR012C, ATP3, YRO2, PRP6, MUM2, AKL1, ECM2, TIP1, TEC1, YJL086C, CHM7, NSP1, LOH1, FDH2, YAR009C, YDR034C-C, YDR098C-A, YDR170W-A, YDR210C-C, YDR210W-A, YEL076C, YER138C, YGR038C-A,
YAR010C, YGR027W-A, YGR109W-B, YGR109W-A, YGR161C-C, YHL009W-A, YIL171W, YIL080W, YJR028W, YJL114W, YJR026W, YLR157C-A, YLR227W-A, YLR410W-A, YMR045C, YNL284C-A, YNL054W-A, YOL103W-B, HXT12, YOR192C-A, YOR343W-B, YOR343W-A, YBR012W-A, YBL101W-A, YCL020W,
YDR261W-A, YFL002W-B, YGR161W-A, YGR161W-B, YLR410W-B, YML045W-A, YMR046C, YMR050C, YOR192C-B, YPR158W-B, YIL082W

Microarray analysis - WT vs TF Deletion (indirect evidence; Reimand 2010, PMID 20385592). Strain BY4741; S288C; R1158. Condition: Standard YPD conditions Dataset ewxtracted from The Longhorn Array Database (LAD). Transcription factor gene deletion. Genes positively regulated (947):
PHO3, PHO5, YBR096W, YBR099C, SND3, TEF2, GRS1, VMA2, YBR134W, SUP45, MRPS9, RTC2, AMN1, IFA38, TOS1, SEC66, GDT1, RPS9B, RPL21A, PGI1, MCM7, KTR3, FTH1, PDB1, GPX2,
ARO4, DUT1, TSC10, SSH1, YBR287W, APM3, PHO89, CHA1, PRD1, APA1, PDI1, GBP2, ILV6, YCP4, PGK1, YCR013C, HSP30, RIM1, RPS14A, ELO2, YCR043C, IMG1, YCR049C, THR4, YIH1,
IMG2, SOL2, ERS1, AHC2, TUP1, YCR087W, YCR087C-A, ABP1, SSB1, GCS1, MGT1, ARF1, RPL35A, BPL1, RPL41B, RPP1B, RPN6, PMT1, SUB2, RPS16B, RPL13A, RPP1A, RPL31A, BRE1, YET3,
BDF2, RPS29B, NPC2, PRM7, GPD1, TSC13, NOP1, RPT2, SNQ2, RPL4B, GCV1, TPI1, RPS13, IPT1, RLI1, YDR094W, TVP15, TMS1, MRX14, SAC6, CCW22, YDR154C, CPR1, YDR157W, HOM2,
HMO1, YDR187C, CCT6, UME6, YDR209C, CPP2, TCP1, HTB1, HTA1, RTN1, SEC26, PAM1, PMP3, DPP1, SUR2, CFT1, YDR341C, HXT3, SVF1, MRP1, TRR1, TRP4, VPS74, LSM6, RPP2B,
EFT2, RVS167, YDR396W, HPT1, RPB7, ADE8, STE14, DFM1, YDR417C, RPL12B, RPN9, NPL3, YDR433W, RPS17B, RPS18A, GUK1, MRPL28, RPL27B, YDR476C, RPL37B, SAM2, PCM1, RPL12A, MAK10, VMA8,
GLY1, RAD23, ANP1, HYP2, SNU13, MIT1, PMI40, NTF2, SPC25, ISC1, RPN3, PRO3, GCD11, CHO1, GAL83, MIG3, CHZ1, YPT31, EDC2, ARB1, SAH1, ERG28, HOM3, HIS1, RPL34A,
THO1, RNR1, VTC1, ALD5, GET2, ILV1, TRP2, MET6, PUP3, RPS8B, RPL23B, SHO1, AVT6, YER119C-A, SCS2, COM2, RPS26B, FTR1, SPT15, UBP3, YER152C, OXA1, MYG1, GCG1, PAB1,
BMH1, PDA1, EMP47, SEC53, ACT1, TUB2, RPL22B, HAC1, SMX2, MDJ1, WWM1, GCN20, ATG18, LSB3, RPL2A, RPL29, DUG1, PRE4, RET2, RPN12, IRC7, VEL1, HXK2, GUS1, RTF1,
ANK1, CSE1, ADE57, SAP4, VRG4, SDT1, SKI8, EMP24, YGL199C, YIP4, RPS26A, GTS1, ATG1, HUR1, ARI1, RPL9A, SEC27, MRM2, RPL1B, RPS2, PRP43, TAF6, MLC1, ARC1, RPL28,
YGL102C, HNM1, RPL7A, YGL069C, MNP1, OLE1, RPT6, YGL041C, HEM2, VIR1, RPL24A, RPL30, SCW11, STT3, GET1, KAP122, ERG4, SCL1, LEU1, ERP6, ERG26, DPC29, RPS25A, RPL26B, YGR035C,
ACB1, ORM1, UFD1, ERG25, SPT4, YGR064W, SMD1, TOM20, MRP13, RPL11B, PDC6, VOA1, YGR115C, RPS23A, PPT1, ASN2, PHB1, PRE9, YGR137W, RPL24B, CYS4, CHO2, NSR1, CLC1, YGR176W,
RNR4, TIM13, TYS1, CRH1, TDH3, PDX1, SKI6, YCH1, SER2, ZPR1, RPS0A, YGR219W, HSV2, YHB1, MIC26, PFK1, RIE1, PUP2, ENO1, COQ6, MTM1, YGR259C, TNA1, MES1, YTA7,
CAB4, BGL2, ERV29, ZUO1, ARN2, SBP1, RPL8A, GOS1, AIM17, YHL017W, RPS20, MRP4, LAG1, RPL14B, TIM10, ERG11, RPL27A, DED81, YHR020W, THR1, VMA16, YHI9, SLT2, SSZ1, NOP10,
SAM35, STE12, GAR1, HXT4, GEP4, GGA2, CTM1, APE4, EPT1, IGO2, NSG1, YCK1, SPL2, RPL42B, CHS7, DSE2, SOL3, YHR173C, ENO2, CTR2, OYE2, SVP26, PTH1, ERG9, EGD2,
RPN10, RPS4B, BAT1, PHO12, COA1, RPL40A, CCT2, FLX1, RPL16A, SIM1, QDR2, RHO3, PRM5, THS1, MAM33, RPS24B, YIL067C, GPP1, RPL34B, MMF1, PCL7, DFG10, CAP2, BCY1, YKE4,
TIM44, RPB3, RPL2B, TIR3, SQT1, LYS1, OPT1, YJL193W, RPS14B, RPS22A, RPL39, BUD19, GON7, MNN11, ATP12, ATG27, RPL17B, HSP150, CIS3, VPS35, SFH5, TIM17, TIF2, RPS21B, LSM1,
RPE1, YJL119C, YJL118W, CCT7, PAM16, GSH1, PHS1, RNR2, CCT3, VTC4, YJL009W, YJL007C, SYS1, OST1, PRE3, SUI2, TDH2, YJR015W, ILV3, MDE1, CPR7, URB2, SSC1, TAH11, ANB1,
RPA12, CCT5, ARP3, LIA1, YJR071W, HOC1, CDC11, RPL43B, VPS25, SOD1, ADO1, YJR114W, STE24, ILM1, RPS5, YJR124C, XPT1, TIM8, HOM6, PMT4, RPS4A, YJR146W, HMS2, BAT2, URA1,
UBA1, EMC3, ADD66, LOS1, ACP1, DPH2, LOT5, FAS1, PRS1, RPL17A, ZRT3, TPO5, MRPL38, YKL169C, MRP49, PIR3, RPS27A, SRP102, YKL153W, GPM1, RPT1, RPC25, TGL1, PGM1, SBA1,
RAD27, YPF1, CWP2, CWP1, CYT2, SRX1, TEF4, LHS1, FBA1, TOA2, NUP120, TMA19, DEF1, YKL033W-A, IXR1, YKL030W, MAE1, SWD2, MRT4, LAC1, RPL14A, AUR1, MRP17, MET14, MRPL13,
RSC4, FPT1, GCN3, KAE1, NAP1, YSR3, RPS21A, TIF1, KTR2, TFA2, PAM17, TVP38, RPL40B, MHT1, MMP1, LDB18, RPL8B, YLL037W, PRP19, TPO1, SSA2, DPS1, COX17, PAM18, AAT2,
ADE16, TRX1, PDC1, RPS0B, NRS1, SPT8, ERG3, SHM2, RPL22A, BUD28, PER33, RPL10, YLR076C, ALT1, ERG27, YLR101C, AHP1, CCW12, YPS1, PDC5, STM1, ACS2, ASP3-2, ASP3-4, RPS31,
DPH5, CBF5, SAM1, RPL37A, EMG1, NCW2, PWP1, NOP56, MSS51, TUB4, FRE1, CDC42, MAP1, YEF3, YLR257W, HSP60, RPS28B, CTS1, RPS30A, GSP1, EXG1, HRI1, ACO1, MRPL15, RPL38,
RPS25B, NUP2, YLR338W, YLR339C, RPP0, RPL26A, YLR349W, ORM2, ILV5, ADE13, RPS22B, ARC18, ELO3, SEC61, YLR379W, CSR1, RPS29A, INA1, PUN1, DIF1, CAR2, MRPL4, RPS1A, VMA6, RPL6B,
FPR4, GAB1, RSC9, ERG13, PGA3, TUB3, BUL2, URA5, PRE8, ALO1, TUB1, RPL6A, ERV41, RPS1B, HUG1, SML1, GSF2, YMD8, NDC1, TSA1, RPS18B, RPS17A, APT1, ERV25, SPT5,
MRPL39, ERG6, MIX17, PLB2, ADI1, ANY1, HXT2, CLU1, ERG5, IMP2, CCS1, FET3, ADH3, NPL6, LAF1, MYO5, ASC1, ADE17, RPL15B, PKR1, DPI35, RRB1, YMR141C, RPL13B, TIF34,
SWP1, YIM1, YMR153C-A, HSC82, RPL36A, ERG2, TOM40, PFK2, GAS3, GUA1, FMP42, RRP5, RNA1, DFG5, RPL20A, ZRC1, RSN1, GPI12, GOT1, LCB1, ADH2, SCW10, GAS1, NIP1, PRE5,
DIA1, ADH6, EGT2, KRE1, RFA2, RPS19B, RPL18B, TOS6, WSC2, GIS2, RPA49, ZWF1, PPN2, SSB2, WHI3, RIA1, RPL42A, FPR1, TOM22, MKT1, RPL16B, RPL9B, SUN4, YNL057W, POR1,
YNL043C, IDH1, HHT2, HHF2, PYP1, RPC34, NRM1, YNR021W, CPR8, ALG12, MRPS12, MVD1, TRM112, LYS9, YNR061C, ENB1, GRE2, CDC33, RPL25, MDH2, HRP1, RPS19A, RPL18A, MDY2, ZEO1,
WRS1, YPQ1, MPD2, ADH1, BRX1, PRS5, YOL057W, SPE2, RPS15, RPP2A, GAS5, MDM38, MIM1, CMK2, YOL014W, HTZ1, RPB11, IZH2, SGT2, TIR2, ERP4, HSP10, TOM6, RAT1, TMC1,
YOR053W, RPL3, ALG8, YVC1, RKI1, RPS7A, CEX1, AZF1, CIM1, MED4, LIP5, MCA1, BFR1, YOR199W, NPT1, RCN2, WTM1, MGE1, RPL33B, PUS7, ENV9, SRL1, YOR248W, TUM1, NAT5,
SEC63, GCD1, CAF20, YOR277C, FSH3, PLP2, RDL2, RPS10A, TIM18, MBF1, MCH5, RPL20B, PRO2, YOR331C, VMA4, ALA1, PRE10, RPS12, FIT3, YOR385W, FEX2, SAM4, DIM1, RPL36B, SUI3,
RVB2, VMA11, SSO1, CHP1, RPL1A, SAR1, ETL1, RPL7B, YPL197C, RTC6, SVS1, KES1, RPL33A, YPL142C, COX11, RPL5, IDI1, PEX25, CAR1, MGR2, SEC62, RPS6A, YDC1, RPS9A, RPL21B,
HTC1, ALD6, GRX5, MNN9, CAM1, EGD1, SVL3, ERG10, VTC3, HST2, CIP1, AIM45, SUT2, RPA135, YME1, YOP1, APL4, ARP7, RPL43A, YPR044C, TAH18, NHP6A, YMC1, YPR059C, ISA2,
SPE3, YPR092W, YTH1, ASN1, PIN3, ORC4, SMX3, ECM1, GCV3, ERV46, CDC19, RBG1, DRS2, FUN26, CCR4, CYS3, EFB1, RFA1, ADE1, KIN3, PHO11, SFT2, ROX3, RPL32, MAP2,
RPL23A, YBL077W, RPS8A, SHP1, PTC3, ERD2, HEK2, YBL028C, RPL19B, LSM2, NCL1, SLA1, HTA2, HTB2, NTH2, GPI18, RCR1, DSF2, HHF1, HHT1, IPP1, MNN2, CPP1, OLA1, CDS1,
RPL4A, HMT1, SCO1, RPS11B, RFS1, YBR075W, ECM33, RPL19A, SIP4, SCP160, PRY3, UTP18, MRPL8, LAS21, BNA3, IKS1, KAR2, ECM19, YBR219C, AAP1, YER087C-A, YLL044W

Systematic name: YPL075W
Product: transcription regulator GCR1
